Organism: Homo sapiens
Source: OmniPath curated transcription factor targets

Targets, with the resources that list them (10):
- CDH6 (cadherin 6): CollecTRI, TRRUST; PMID 19070387
- CDKN1A (cyclin dependent kinase inhibitor 1A): CollecTRI, ExTRI, NTNU.Curated, TRRUST; PMID 15616584, 16131836, 20473858, 24957603
- CDKN2A (cyclin dependent kinase inhibitor 2A): CollecTRI, ExTRI, SIGNOR, TRRUST; PMID 17490527, 19786833, 20620135, 26350239
- DPP6 (dipeptidyl peptidase like 6): CollecTRI, ExTRI, SIGNOR; PMID 23409053
- IGFBP3 (insulin like growth factor binding protein 3): CollecTRI, TRRUST; PMID 19070387
- JUP (junction plakoglobin): CollecTRI, ExTRI, GEREDB, TRRUST; PMID 17998942
- POU5F1 (POU class 5 homeobox 1): CollecTRI, ExTRI, NTNU.Curated, TRRUST; PMID 21608077, 22867868
- SETDB1 (SET domain bifurcated histone lysine methyltransferase 1): CollecTRI, TRRUST; PMID 16682412
- SFRP1 (secreted frizzled related protein 1): CollecTRI, TRRUST; PMID 24374650
- SFRP5 (secreted frizzled related protein 5): CollecTRI, TRRUST; PMID 24374650

Transcription factor: DNMT3A (DNA methyltransferase 3 alpha)
